The ComC DNA Uptake Competence (ComC) Family (TC 9.A.21)
========================================================

Transporter Classification Database family. Class 9: Incompletely Characterized Transport Systems; subclass 9.A: Recognized transporters of unknown biochemical mechanism.

&9;ComC of Acinetobacter sp. strain BD413 functions together with a pilin-like competence factor, ComP, probably together with other putative competence factors, ComB, ComE and ComF. ComP and ComC are essential for binding and uptake of DNA in Acinetobacter. ComB, E, F, and P all resemble prepilins of type IV pili and to pilin-like components of protein translocation systems. ComC resembles type IV pilus biogenesis factors. Homologues of type IV pilus subunits are involved in natural transformation in a variety of bacteria, but it is not known if type IV pili or a similar structure is involved in DNA uptake. ComP may be present in both the cytoplasm and the outer membrane of Acinetobacter.

Homologues of ComC are found in Pseudomonas aeruginosa, Xylella fastidiosa and species of Neisseria. In Neisseria, PilC may be involved in class II pilus formation, natural transformation and adhesion to epithelial cells. In both Gram-positive and Gram-negative bacteria, DNA uptake is believed to be a two step process (Krüger and Stingl, 2011).

Pseudomonas aeruginosa infects every type of host that has been examined by deploying multiple virulence factors. Previous studies of virulence regulation have largely focused on chemical cues, but P. aeruginosa may also respond to mechanical cues. It activates virulence in response to attachment to a range of chemically distinct surfaces, suggesting that it responds to mechanical properties of its substrates. Surface-activated virulence requires quorum sensing, but activating quorum sensing does not induce virulence without surface attachment. The activation of virulence by surfaces requires the surface-exposed protein PilY1, which has a domain homologous to a eukaryotic mechanosensor. Specific mutation of the putative PilY1 mechanosensory domain is sufficient to induce virulence in non-surface-attached cells, suggesting that PilY1 mediates surface mechanotransduction. Triggering virulence only when cells are both at high density and attached to a surface—two host-nonspecific cues—explains how P. aeruginosa precisely regulates virulence while maintaining broad host specificity.

The reactions believed to be catalyzed by ComC homologues are:

(1) DNA (out) à DNA (in)

(2) Protein (in) à Protein (out)